A biochemical reaction

Equation
Adenylyl sulfate + Ammonia <=> Adenosine 5'-phosphoramidate + Sulfate

Compounds
Ammonia (C00014, NH3)
Sulfate (C00059, H2SO4)
Adenylyl sulfate (C00224, C10H14N5O10PS)
Adenosine 5'-phosphoramidate (C03851, C10H15N6O6P)

Substrate-product pairs
Sulfate / Adenylyl sulfate (RC02809)

This reaction is adenylyl-sulfate:ammonia adenylyltransferase.
KEGG reaction R01619

Enzymes
adenylylsulfate---ammonia adenylyltransferase (EC 2.7.7.51)

Cross-references
RHEA: 19200
